Organism: Homo sapiens

Regulation collected from pathway and interaction resources:
- E2F4 (Transcription factor E2F4) regulates transcription of [this gene product] [HTRIdb; PMID 17531812]
- TP53 (Cellular tumor antigen p53) induces transcription of [this gene product] [HTRI, HTRIdb, DoRothEA confidence D; PMID 16980608]

Intercellular roles and location: intracellular

Target: ZSCAN25
Identifier: Q6NSZ9
Protein name: Zinc finger and SCAN domain-containing protein 25